MNXR150705: ureidoacrylate amidohydrolase

Reaction: H(+) + carbamate + (Z)-2-methylaminoacrylate = (Z)-2-methylureidoacrylate + H2O
Mass and charge balanced.
Compounds:
- H(+) (MNXM1; mnx:PROTON), H, charge 1, SMILES [H+]
- carbamate (MNXM742; chebi:13941), CH2NO2, charge -1, SMILES [H]N([H])C(=O)[O-]
- (Z)-2-methylaminoacrylate (MNXM748096; chebi:145735), C4H6NO2, charge -1, SMILES C/C(=C/N)C(=O)[O-]
- (Z)-2-methylureidoacrylate (MNXM747354; chebi:143783), C5H7N2O3, charge -1, SMILES C/C(=C/NC(N)=O)C(=O)[O-]
- H2O (WATER; mnx:WATER), H2O, charge 0, SMILES [H]O[H]
EC numbers: 3.5.1.110 (ureidoacrylate amidohydrolase)

The same reaction in each source database:
- KEGG R12624: Methylureidoacrylate + H2O <=> Methylaminoacrylate + Carbamate
- MetaCyc RXN-12896: (Z)-2-methylureidoacrylate + H2O => (Z)-2-methylaminoacrylate + carbamate + H+
- Rhea 31595: (Z)-2-methylureidoacrylate + H2O = (Z)-2-methylaminoacrylate + carbamate + H(+)
